UGT1A3 (Homo sapiens): relations recorded in KEGG
The pairs below are inferred automatically from reactions and complexes. Any citations are for those, not for the pair itself.

UGT1A3 catalyses a step that follows the step catalysed by ENTPD3; EXTL3; GBGT1; GCNT3; GCNT4; PLOD3; PNPT1.
UGT1A3 catalyses a step that precedes the step catalysed by AK3; ENTPD3; ENTPD5; EXTL3; GBGT1; GCNT3; GCNT4; PLOD3; PNPT1.